Pathway packaging of the 'biopolymer metabolic process' module
Uncovering packaging features of co-regulated modules based on human protein interaction and transcriptional regulatory networks. Lina Chen, et al. BMC Bioinformatics. 2010;11:392-392. PMC2914056, F6

Pathway packaging of the 'biopolymer metabolic process' module. As an assembler, this co-regulated module organized eight divergent metabolic pathways. Cancer pathways are in purple, and cancer-related pathways are in blue.

Automatic matches of the figure's words to Homo sapiens gene names (unchecked): RPA1, RPA2, MSH6, TP53BP1, CDC25A, NBN, CDC25C, BRIP1, CCND1, JUN, PLK3, FANCA, E2F1, MSH2
